# Ammonia transport outward protein 3 (ATO3, YDR384C, UniProt Q12359)

Organism: Saccharomyces cerevisiae S288C
Location: Cell membrane; Multi-pass membrane protein.
General function: Involved in ammonium transmembrane transporter activity
Specific function: Transporter protein required for ammonia export. Induced in rho(0) cells, probably to eliminate the excess ammonia that arises because of a potential defect in ammonia assimilation in those cells

## Metabolites
Ammonium

## Gene Ontology
Component: membrane; cell part

## References
PMID 9169867, PMID 12429834, PMID 11875433, PMID 12966084, PMID 15743812, PMID 16847258, PMID 17395151, PMID 17761666, PMID 18407956